# CMTM2 (CKLF like MARVEL transmembrane domain containing 2)

Organism: Homo sapiens
Source: CollecTRI2
Regulator class: transcription cofactor
Content: signed links from curated resources and from text mining of abstracts (ExTRI2); counts in brackets are statements of an increase or a decrease

Repressed targets (1):
- CCR5 (C-C motif chemokine receptor 5): ExTRI2 (1 up, 1 down); PMID 37229323

Targets with no sign in the literature, given a positive sign by the database's default rules (2):
- CAMK2D (calcium/calmodulin dependent protein kinase II delta): ExTRI2; PMID 36902410
- CCR4 (C-C motif chemokine receptor 4): ExTRI2; PMID 30982091
